LHX4 (LIM homeobox 4)
Signalling relations curated in SPIKE. Organism: Homo sapiens.

- Upstream: SP1 activates (+) LHX4 by transcription regulation [Liu 2008, PMID 18053794]
- Downstream: LHX4 regulates (effect not stated) PRL by transcription regulation [Castinetti 2008, PMID 18445675]
- Downstream: LHX4 regulates (effect not stated) TSHB by transcription regulation [Pfaeffle 2008, PMID 18073311]
- Downstream: LHX4 regulates (effect not stated) CGA by transcription regulation [Kawamata 2002, PMID 12118377] [Sloop 2001, PMID 11470784]
- Downstream: LHX4 regulates (effect not stated) POU1F1 by transcription regulation [Machinis 2005, PMID 15998782] [Castinetti 2008, PMID 18445675]
- Downstream: LHX4 regulates (effect not stated) GH1 by transcription regulation [Castinetti 2008, PMID 18445675]
- Downstream: LHX4 regulates (effect not stated) FSHB by transcription regulation [West 2004, PMID 15271874]
- Interacts with: SSX2 [PMID 17667940]; SSX4 [PMID 17667940]; SSX1 [PMID 17667940]; IFT172 [PMID 10788441]